SEED subsystem: Phage head and packaging

Phage head and packaging subsystem designed by Mya, curated by Li, Mel and Ryan.

This subsystem contains proteins of Caudovirales only, those of Microviridae, Leviviridae, Cystoviridae, Inoviridae are not included.


Proteins involved in head formation and structure: procapsid/capsid, vertex, scaffolding/assembly/protease, decoration, maturation and internal core proteins.

Proteins involved in phage packaging: capsid/procapsid/prohead proteins, portals, terminases, scaffolding proteins

PHAGE HEAD FORMATION

Proteins involved in phage packaging include --
* Major capsid proteins: Proteins that make up the capsid shell of the phage, pentons & hexons. These also lay the groundwork for the formation of the prohead.
* Vertex proteins: Responsible for forming the pentameric vertices of the capsid shell.
* Decoration proteins: decorator proteins stabilize the capsid shell upon rearrangement and placement of capsid proteins that make up the capsid shell. These include HOCs and SOCs, these play a role in enhancing stability of the mature phage head.
* Completion proteins: Carries out the completion of filled heads by making the newly packaged DNA in filled heads resistant to DNase. The protein is assumed to bind to DNA-filled capsids.
* Chaperone proteins: Protein that aids in the folding and assemply of head proteins and their vertices.
* Maturation protease proteins: Responsible for removal of the N-terminal residues in order to convert proteins into other proteins during phage maturation
* Internal (core) proteins: internal (core) protein's play a role in formation of the phage prohead.
* Vertex Proteins: Protein responsible for forming vertices, occasionally these proteins are replaced by portal proteins
* WAC (whisker antigen control) proteins: Whisker proteins that are required for efficient tail fiber attachment during phage assembly


-------------------------------------------------------

PHAGE PACKAGING

Virus genomes of dsDNA phages are packaged into their capsid head through a fast and rapid, ATP-powered "machine" (Rao and Feiss, 2008).

Proteins involved in phage packaging include --
* Portal proteins: dodecamer ring of subunits that serves as central channel for DNA to pass through; required for proper DNA packaging.
* Prohead proteins: the assembly of the prohead (the precursor capsid shell) requires the portal protein (where prohead assembly is initiated), the major capsid protein, and scaffold proteins. Prohead assembly is initiated on the portal protein, which are required for proper DNA packaging.
* Scaffolding proteins: assist in assembly, but not in final virion
* Terminases: DNA packaging enzymes with (i) ATPase activity that moves DNA into the prohead through the portal, and (ii) endonucleases that cut concatemeric DNA into single genome units during packaging (though not all contain this second function). Terminases are hetero-oligomers of small DNA recognition subunit, large unit containing the ATPase, the endonuclease, and a motif to recognize and dock to the portal

Tailed dsDNA phages share a common strategy for DNA packaging (summarized below from Rao and Feiss, 2008); see illustrations for a scheme:

1. An empty icosahedron (20 triangular faces and 12 corners) shell, the prohead, is formed from many copies of the major capsid protein

2. At one of the prohead's 12 vertices, a dodecamer portal protein ring localizes in the prohead, with a central channel for DNA passage, and a protrusion outwards of the head, on which the “translocation motor” assembles.

3. DNA packaging is initiated when the small terminase subunit binds specifically to phage concatemeric DNA, typically near DNA cut sites (ie, cos, pac). The terminase binds the DNA and docks on the prohead portal.

4. The dsDNA then enters the prohead through the portal protein ring due to ATP hydrolysis-driven conformational changes of the portal or terminase (Rao and Feiss, 2008).

5. A second cut by the terminase cuts the concatemeric DNA into genome units. In phages with “headful” packaging, terminase makes the terminal cut when the prohead is full, leading to an evolutionary coupling of capsid size and genome length (DNA translocated is often 1.02-1.1 times the unit length of the genome). Other phages (lambda, P2), terminase cuts at specific sites, typically the cos site.

6. The terminase, still bound to the concatemer dsDNA, undocks from the portal and moves on to the next prohead for the next packaging.

7. As the DNA enters the prohead, each major capsid subunit undergoes conformational change into a mature shell, often increasing its capacity 50-100% (note: in T4, expansion and filling activity can be uncoupled). Upon filling, the internal forces are estimated at 50 pN (for phi29), thus head stabilization proteins (gpD in lambda, Soc in T4) are needed to prevent burst (Fuller et al., 2007).

The large terminase translocation ATPase subunit contains a classic DNA binding fold, similar to monomeric helicases (Rao and Feiss, 2008). These terminase large subunits can be classified by their specific enzymatic end-generating function, which determines the type of DNA "ends" they create. This distinction can be recognized in their amino acid sequences, as similar functional types cluster in large terminase amino acid sequence alignment-based trees (Casjens 2005; Duhaime et al., 2010; Sullivan et al., 2009).

LARGE TERMINASE FUNCTIONAL TYPES (Casjens 2005) --
Phage terminase, large subunit (lambda-like 5'-extended COS ends): cos serves as a DNA packaging recognition site, and is where the terminase introduces staggered nicks to regenerate cohesive ends for later cyclization of linear dsDNA post-infection.
* Phage terminase, large subunit (P2-like 5'-extended COS ends): same as lambda-like cos recognition-based
* Phage terminase, large subunit (3'-extended COS ends): same as lambda-like cos recognition-based
* Phage terminase, large subunit (T4-like headful) **classification here also depends on the phage's membership in the T4-core subsystem: terminase binds to pac recognition site and cuts the concatemer, captures a prohead, and translocates the linear dsDNA into the prohead.
* Phage terminase, large subunit (P22-like headful): same as T4-like headful packaging, except initial cuts are not at pac sites
* Phage terminase, large subunit (Mu-like headful):
* Phage terminase, large subunit (GTA headful):
Phage terminase, large subunit (T7-like direct terminal repeats):

phi29-like phages have unique packaging. Along with adenoviruses, they never generate a concatemeric string, but rather replicate as monomers with terminal proteins (gp3) initiating replication, followed by packaging by a strand displacement mechanism (Guo 1987; Rodríguez et al., 2004). Their gp3 is functionally analogous to terminase small subunits, while gp16 analogous to large subunits. Their prohead contains a small packaging RNA (pRNA) required to join gp16 to the portal.

Intriguingly, terminase, portal, and shell proteins of tailed bacteriophages and herpesviruses share conserved features (Rao and Feiss, 2008).